EC 4.2.1.B25: phenyllactyl-CoA dehydratase (BRENDA)
Reaction: (R)-3-phenyllactyl-CoA = (2R)-2-hydroxy-3-phenylpropanoyl-CoA + H2O
Class: Lyases > Carbon-oxygen lyases > Hydro-lyases
Synonyms: (R)-phenyllactyl-CoA dehydratase, FldBC